Drug group: Buspirone
KEGG drug group DG00913

[Class]
- Neuropsychiatric agent
- DG01483  5-HT1A-receptor agonist

[Members]
- D07593  Buspirone (INN)
- D00702  Buspirone hydrochloride (USP)  <US>

[Comment]
- ATC code: N05BE01
